3-dehydroquinate synthase (gene AROB, UniProt A7H333, HMDBP12852); also called DHQS

Organism: Campylobacter jejuni subsp. doylei 269.97
EC: 4.2.3.4
Specific function: Catalyzes the conversion of 3-deoxy-D-arabino-heptulosonate 7-phosphate (DAHP) to dehydroquinate (DHQ).
Domains: DHQ_synthase (PF01761)

Pathways
Biosynthesis of amino acids (map01230); Biosynthesis of secondary metabolites (map01110); chorismate biosynthesis; Phenylalanine, tyrosine and tryptophan biosynthesis (map00400)

Associated metabolites
D-Erythrose

Gene Ontology
Biological process: cellular amino acid biosynthetic process; aromatic amino acid family biosynthetic process; chorismate biosynthetic process
Cellular component: cytoplasm
Molecular function: nucleotide binding; metal ion binding; 3-dehydroquinate synthase activity